CMP-3-deoxy-D-manno-octulosonate biosynthesis in Haemophilus influenzae (strain ATCC 51907 / DSM 11121 / KW20 / Rd)

Class: Nucleotide-sugar biosynthesis

Sub-pathway: CMP-3-deoxy-D-manno-octulosonate from 3-deoxy-D-manno-octulosonate and CTP
Step 1 of 1: 3-deoxy-manno-octulosonate cytidylyltransferase, gene kdsB (HI_0058), UniProt P44490, EC 2.7.7.38
  3-deoxy-alpha-D-manno-oct-2-ulosonate + CTP = CMP-3-deoxy-beta-D-manno-octulosonate + diphosphate [RHEA:23448]
  Location: Cytoplasm
  Evidence for the pathway: by sequence model
